Matrines
Rattus norvegicus, Comparative Toxicogenomics Database, MeSH D000093842

Matrines results in decreased expression of protein:
- Aifm2, Fth1, Gpx4, Slc7a11 (PMID 38723914)
- Bcl2, Hmox1, Nfe2l2, Nqo1 (PMID 37075934)

Matrines results in decreased expression of mRNA:
- Aifm2, Gpx4 (PMID 38723914)
- Hmox1, Nqo1 (PMID 37075934)

Matrines results in increased expression of protein:
- Bax (PMID 37075934)
- Tfrc (PMID 38723914)

Matrines results in increased cleavage of protein:
- Casp3 (PMID 37075934)

Matrines results in decreased phosphorylation of protein:
- Gsk3b (PMID 37075934)

Interactions in context:
- Dimethyl Fumarate inhibits the reaction [Matrines results in decreased expression of AIFM2 mRNA] (PMID 38723914)
- Dimethyl Fumarate inhibits the reaction [Matrines results in decreased expression of AIFM2 protein] (PMID 38723914)
- 2-tert-butylhydroquinone inhibits the reaction [Matrines results in increased expression of BAX protein] (PMID 37075934)
- Lithium Chloride inhibits the reaction [Matrines results in increased expression of BAX protein] (PMID 37075934)
- 2-tert-butylhydroquinone inhibits the reaction [Matrines results in decreased expression of BCL2 protein] (PMID 37075934)
- Lithium Chloride inhibits the reaction [Matrines results in decreased expression of BCL2 protein] (PMID 37075934)
- GSK3B protein affects the reaction [Matrines results in increased cleavage of CASP3 protein] (PMID 37075934)
- NFE2L2 protein affects the reaction [Matrines results in increased cleavage of CASP3 protein] (PMID 37075934)
- Dimethyl Fumarate inhibits the reaction [Matrines results in decreased expression of GPX4 mRNA] (PMID 38723914)
- Dimethyl Fumarate inhibits the reaction [Matrines results in decreased expression of GPX4 protein] (PMID 38723914)
- Sodium Selenite inhibits the reaction [Matrines results in decreased expression of GPX4 protein] (PMID 38723914)
- GSK3B protein affects the reaction [Matrines results in decreased expression of NFE2L2 protein] (PMID 37075934)
- Lithium Chloride inhibits the reaction [Matrines results in decreased phosphorylation of GSK3B protein] (PMID 37075934)
- 2-tert-butylhydroquinone inhibits the reaction [Matrines results in decreased expression of HMOX1 mRNA] (PMID 37075934)
- 2-tert-butylhydroquinone inhibits the reaction [Matrines results in decreased expression of HMOX1 protein] (PMID 37075934)
- Lithium Chloride inhibits the reaction [Matrines results in decreased expression of HMOX1 protein] (PMID 37075934)
- Matrines inhibits the reaction [sodium arsenite results in increased expression of IL1B protein] (PMID 39201564)
- Matrines inhibits the reaction [Permethrin results in increased phosphorylation of MAPK1 protein] (PMID 31621018)
- Matrines inhibits the reaction [Permethrin results in increased phosphorylation of MAPK3 protein] (PMID 31621018)
- 2-tert-butylhydroquinone inhibits the reaction [Matrines results in decreased expression of NFE2L2 protein] (PMID 37075934)
- Dimethyl Fumarate affects the reaction [Matrines affects the localization of NFE2L2 protein] (PMID 38723914)
- Lithium Chloride inhibits the reaction [Matrines results in decreased expression of NFE2L2 protein] (PMID 37075934)
- Matrines results in decreased expression of and affects the localization of NFE2L2 protein (PMID 38723914)
- Matrines inhibits the reaction [sodium arsenite results in increased expression of NLRP3 protein] (PMID 39201564)
- Matrines inhibits the reaction [sodium arsenite results in increased expression of NOX2 protein] (PMID 39201564)
- 2-tert-butylhydroquinone inhibits the reaction [Matrines results in decreased expression of NQO1 mRNA] (PMID 37075934)
- 2-tert-butylhydroquinone inhibits the reaction [Matrines results in decreased expression of NQO1 protein] (PMID 37075934)
- Matrines inhibits the reaction [Permethrin results in increased expression of PTGS2 protein] (PMID 31621018)
- Matrines inhibits the reaction [Permethrin results in decreased expression of STAR mRNA] (PMID 31621018)
- Matrines inhibits the reaction [sodium arsenite results in increased expression of VEGFA protein] (PMID 39201564)

Effects on cell and tissue processes:
- Matrines results in increased apoptotic chromosome condensation, in Kidney Tubules, Proximal, Epithelial Cells, Cell Line (PMID 37075934)
- Matrines results in increased apoptotic DNA fragmentation, in Kidney Tubules, Proximal, Epithelial Cells, Cell Line (PMID 37075934)
- 2-tert-butylhydroquinone inhibits the reaction [Matrines results in increased apoptotic process], in Kidney Tubules, Proximal, Epithelial Cells, Cell Line (PMID 37075934)
- GSK3B protein affects the reaction [Matrines results in increased apoptotic process], in Kidney Tubules, Proximal, Epithelial Cells, Cell Line (PMID 37075934)
- Lithium Chloride inhibits the reaction [Matrines results in increased apoptotic process], in Kidney Tubules, Proximal, Epithelial Cells, Cell Line (PMID 37075934)
- Matrines results in increased apoptotic process, in Kidney Tubules, Proximal, Epithelial Cells, Cell Line (PMID 37075934)
- NFE2L2 protein affects the reaction [Matrines results in increased apoptotic process], in Kidney Tubules, Proximal, Epithelial Cells, Cell Line (PMID 37075934)
- ferrostatin-1 inhibits the reaction [[Matrines affects cellular iron ion homeostasis] which results in increased abundance of Iron], in Heart, Cells, Cultured (PMID 38723914)
- [Matrines affects cellular iron ion homeostasis] which results in increased abundance of Iron, in Heart, Cells, Cultured (PMID 38723914)
- RSL3 compound promotes the reaction [[Matrines affects cellular iron ion homeostasis] which results in increased abundance of Iron], in Heart, Cells, Cultured (PMID 38723914)
- 2-tert-butylhydroquinone inhibits the reaction [Matrines results in decreased cellular metabolic process], in Kidney Tubules, Proximal, Epithelial Cells, Cell Line (PMID 37075934)
- GSK3B protein affects the reaction [Matrines results in decreased cellular metabolic process], in Kidney Tubules, Proximal, Epithelial Cells, Cell Line (PMID 37075934)
- Lithium Chloride inhibits the reaction [Matrines results in decreased cellular metabolic process], in Kidney Tubules, Proximal, Epithelial Cells, Cell Line (PMID 37075934)
- Matrines results in decreased cellular metabolic process, in Kidney Tubules, Proximal, Epithelial Cells, Cell Line (PMID 37075934)
- NFE2L2 protein affects the reaction [Matrines results in decreased cellular metabolic process], in Kidney Tubules, Proximal, Epithelial Cells, Cell Line (PMID 37075934)
- Matrines inhibits the reaction [Permethrin results in increased cellular response to DNA damage stimulus], in Testis (PMID 31621018)
- coenzyme Q10 inhibits the reaction [[Matrines affects cellular response to oxidative stress] which results in increased abundance of Malondialdehyde], in Heart, Cells, Cultured (PMID 38723914)
- Dimethyl Fumarate inhibits the reaction [[Matrines affects cellular response to oxidative stress] which results in increased abundance of Malondialdehyde], in Heart, Cells, Cultured (PMID 38723914)
- ferrostatin-1 inhibits the reaction [[Matrines affects cellular response to oxidative stress] which results in increased abundance of Malondialdehyde], in Heart, Cells, Cultured (PMID 38723914)
- [Matrines affects cellular response to oxidative stress] which results in increased abundance of Malondialdehyde, in Heart, Cells, Cultured (PMID 38723914)
- RSL3 compound promotes the reaction [[Matrines affects cellular response to oxidative stress] which results in increased abundance of Malondialdehyde], in Heart, Cells, Cultured (PMID 38723914)
- Sodium Selenite inhibits the reaction [[Matrines affects cellular response to oxidative stress] which results in increased abundance of Malondialdehyde], in Heart, Cells, Cultured (PMID 38723914)
- ferrostatin-1 inhibits the reaction [[Matrines affects cysteine metabolic process] which results in decreased abundance of Cysteine], in Heart, Cells, Cultured (PMID 38723914)
- [Matrines affects cysteine metabolic process] which results in decreased abundance of Cysteine, in Heart, Cells, Cultured (PMID 38723914)
- RSL3 compound promotes the reaction [[Matrines affects cysteine metabolic process] which results in decreased abundance of Cysteine], in Heart, Cells, Cultured (PMID 38723914)
- 2-tert-butylhydroquinone inhibits the reaction [[Matrines results in increased detection of oxidative stress] which results in increased abundance of Malondialdehyde], in Kidney Tubules, Proximal, Epithelial Cells, Cell Line (PMID 37075934)
- 2-tert-butylhydroquinone inhibits the reaction [[Matrines results in increased detection of oxidative stress] which results in increased abundance of Reactive Oxygen Species], in Kidney Tubules, Proximal, Epithelial Cells, Cell Line, Intracellular Space (PMID 37075934)
- GSK3B protein affects the reaction [[Matrines results in increased detection of oxidative stress] which results in increased abundance of Malondialdehyde], in Kidney Tubules, Proximal, Epithelial Cells, Cell Line (PMID 37075934)
- GSK3B protein affects the reaction [[Matrines results in increased detection of oxidative stress] which results in increased abundance of Reactive Oxygen Species], in Kidney Tubules, Proximal, Epithelial Cells, Cell Line, Intracellular Space (PMID 37075934)
- Lithium Chloride inhibits the reaction [[Matrines results in increased detection of oxidative stress] which results in increased abundance of Malondialdehyde], in Kidney Tubules, Proximal, Epithelial Cells, Cell Line (PMID 37075934)
- Lithium Chloride inhibits the reaction [[Matrines results in increased detection of oxidative stress] which results in increased abundance of Reactive Oxygen Species], in Kidney Tubules, Proximal, Epithelial Cells, Cell Line, Intracellular Space (PMID 37075934)
- Matrines results in increased detection of oxidative stress, in Kidney Tubules, Proximal, Epithelial Cells, Cell Line, Intracellular Space (PMID 37075934)
- [Matrines results in increased detection of oxidative stress] which results in increased abundance of Malondialdehyde, in Kidney Tubules, Proximal, Epithelial Cells, Cell Line (PMID 37075934)
- [Matrines results in increased detection of oxidative stress] which results in increased abundance of Reactive Oxygen Species, in Kidney Tubules, Proximal, Epithelial Cells, Cell Line, Intracellular Space (PMID 37075934)
- NFE2L2 protein affects the reaction [[Matrines results in increased detection of oxidative stress] which results in increased abundance of Malondialdehyde], in Kidney Tubules, Proximal, Epithelial Cells, Cell Line (PMID 37075934)
- NFE2L2 protein affects the reaction [[Matrines results in increased detection of oxidative stress] which results in increased abundance of Reactive Oxygen Species], in Kidney Tubules, Proximal, Epithelial Cells, Cell Line, Intracellular Space (PMID 37075934)
- coenzyme Q10 inhibits the reaction [[Matrines affects glutathione metabolic process] which results in decreased abundance of Glutathione], in Heart, Cells, Cultured (PMID 38723914)
- Dimethyl Fumarate inhibits the reaction [[Matrines affects glutathione metabolic process] which results in decreased abundance of Glutathione], in Heart, Cells, Cultured (PMID 38723914)
- ferrostatin-1 inhibits the reaction [[Matrines affects glutathione metabolic process] which results in decreased abundance of Glutathione], in Heart, Cells, Cultured (PMID 38723914)
- [Matrines affects glutathione metabolic process] which results in decreased abundance of Glutathione, in Heart, Cells, Cultured (PMID 38723914)
- RSL3 compound promotes the reaction [[Matrines affects glutathione metabolic process] which results in decreased abundance of Glutathione], in Heart, Cells, Cultured (PMID 38723914)
- Sodium Selenite inhibits the reaction [[Matrines affects glutathione metabolic process] which results in decreased abundance of Glutathione], in Heart, Cells, Cultured (PMID 38723914)
- Matrines inhibits the reaction [Permethrin results in decreased glutathione peroxidase activity], in Testis (PMID 31621018)
- Matrines inhibits the reaction [[Permethrin affects lipid catabolic process] which results in increased abundance of Malondialdehyde], in Testis (PMID 31621018)
- ferrostatin-1 inhibits the reaction [[Matrines affects lipid oxidation] which results in increased abundance of Lipid Peroxides], in Heart, Cells, Cultured (PMID 38723914)
- [Matrines affects lipid oxidation] which results in increased abundance of Lipid Peroxides, in Heart, Cells, Cultured (PMID 38723914)
- RSL3 compound promotes the reaction [[Matrines affects lipid oxidation] which results in increased abundance of Lipid Peroxides], in Heart, Cells, Cultured (PMID 38723914)
- 2-tert-butylhydroquinone inhibits the reaction [Matrines results in increased membrane depolarization], in Kidney Tubules, Proximal, Epithelial Cells, Cell Line, Mitochondria (PMID 37075934)
- GSK3B protein affects the reaction [Matrines results in increased membrane depolarization], in Kidney Tubules, Proximal, Epithelial Cells, Cell Line, Mitochondria (PMID 37075934)
- Lithium Chloride inhibits the reaction [Matrines results in increased membrane depolarization], in Kidney Tubules, Proximal, Epithelial Cells, Cell Line, Mitochondria (PMID 37075934)
- Matrines results in increased membrane depolarization, in Kidney Tubules, Proximal, Epithelial Cells, Cell Line, Mitochondria (PMID 37075934)
- NFE2L2 protein affects the reaction [Matrines results in increased membrane depolarization], in Kidney Tubules, Proximal, Epithelial Cells, Cell Line, Mitochondria (PMID 37075934)
- coenzyme Q10 inhibits the reaction [Matrines results in increased negative regulation of mitochondrial membrane potential], in Heart, Cells, Cultured (PMID 38723914)
- Dimethyl Fumarate inhibits the reaction [Matrines results in increased negative regulation of mitochondrial membrane potential], in Heart, Cells, Cultured (PMID 38723914)
- ferrostatin-1 inhibits the reaction [Matrines results in increased negative regulation of mitochondrial membrane potential], in Heart, Cells, Cultured (PMID 38723914)
- Matrines results in increased negative regulation of mitochondrial membrane potential, in Heart, Cells, Cultured (PMID 38723914)
- RSL3 compound promotes the reaction [Matrines results in increased negative regulation of mitochondrial membrane potential], in Heart, Cells, Cultured (PMID 38723914)
- Sodium Selenite inhibits the reaction [Matrines results in increased negative regulation of mitochondrial membrane potential], in Heart, Cells, Cultured (PMID 38723914)
- ferrostatin-1 inhibits the reaction [Matrines results in increased positive regulation of cell death], in Heart, Cells, Cultured (PMID 38723914)
- Matrines results in increased positive regulation of cell death, in Heart, Cells, Cultured (PMID 38723914)
- Matrines results in increased positive regulation of ferroptosis, in Heart, Cells, Cultured (PMID 38723914)
- RSL3 compound promotes the reaction [Matrines results in increased positive regulation of ferroptosis], in Heart, Cells, Cultured (PMID 38723914)
- Matrines inhibits the reaction [sodium arsenite results in increased positive regulation of NLRP3 inflammasome complex assembly], in Urinary Bladder, Epithelial Cells (PMID 39201564)
- coenzyme Q10 inhibits the reaction [[Matrines affects reactive oxygen species metabolic process] which results in increased abundance of Reactive Oxygen Species], in Heart, Cells, Cultured (PMID 38723914)
- Dimethyl Fumarate inhibits the reaction [[Matrines affects reactive oxygen species metabolic process] which results in increased abundance of Reactive Oxygen Species], in Heart, Cells, Cultured (PMID 38723914)
- ferrostatin-1 inhibits the reaction [[Matrines affects reactive oxygen species metabolic process] which results in increased abundance of Reactive Oxygen Species], in Heart, Cells, Cultured (PMID 38723914)
- [Matrines affects reactive oxygen species metabolic process] which results in increased abundance of Reactive Oxygen Species, in Heart, Cells, Cultured (PMID 38723914)
- RSL3 compound promotes the reaction [[Matrines affects reactive oxygen species metabolic process] which results in increased abundance of Reactive Oxygen Species], in Heart, Cells, Cultured (PMID 38723914)
- Sodium Selenite inhibits the reaction [[Matrines affects reactive oxygen species metabolic process] which results in increased abundance of Reactive Oxygen Species], in Heart, Cells, Cultured (PMID 38723914)
- Matrines inhibits the reaction [Permethrin affects seminiferous tubule development], in Seminiferous Tubules (PMID 31621018)
- Matrines inhibits the reaction [Permethrin affects spermatogenesis], in Epididymis (PMID 31621018)
- 2-tert-butylhydroquinone inhibits the reaction [Matrines results in decreased superoxide dismutase activity], in Kidney Tubules, Proximal, Epithelial Cells, Cell Line (PMID 37075934)
- GSK3B protein affects the reaction [Matrines results in decreased superoxide dismutase activity], in Kidney Tubules, Proximal, Epithelial Cells, Cell Line (PMID 37075934)
- Lithium Chloride inhibits the reaction [Matrines results in decreased superoxide dismutase activity], in Kidney Tubules, Proximal, Epithelial Cells, Cell Line (PMID 37075934)
- Matrines results in decreased superoxide dismutase activity, in Kidney Tubules, Proximal, Epithelial Cells, Cell Line (PMID 37075934)
- NFE2L2 protein affects the reaction [Matrines results in decreased superoxide dismutase activity], in Kidney Tubules, Proximal, Epithelial Cells, Cell Line (PMID 37075934)
- Matrines inhibits the reaction [[Permethrin affects testosterone biosynthetic process] which results in decreased abundance of Testosterone], in Serum (PMID 31621018)
